Relations of Homo sapiens anilines in HumanCyc, through Pathway Commons
Pathway Commons derived these pairs by rule from the database's reactions. Any PMIDs belong to those reactions, and may not test the pair.

anilines is used to produce N-acetylarylamine; coenzyme A(4-).
anilines reacts with acetyl-CoA(4-).